Glutathione metabolism
Organism: Mus musculus. WikiPathways WP164.
This pathway was inferred from Homo sapiens pathway WP100(r20893)] with a 51% conversion rate.
Classified as: glutathione metabolic pathway

Glutathione is a major antioxidant in all forms of life and an indicator of cellular oxidative stress. Reduction by the GSR enzyme utilizes NADPH as an electron donor. In a reduced form, glutathione is metabolized in multiple ways leading to the biosynthesis of mercapturonate, glutamate, glycine, cysteine and other amino acids.

Interactions (the order is not curated; it follows the arrows of the diagram):
1. [Amino acid metabolism] <-> L-Amino acid (dashed line)
2. L-Amino acid -> Cysteinyl-glycine (catalysed by (Ggt5, Ggt1))
3. Cysteinyl-glycine => L-Cysteine + Glycine (catalysed by Anpep, Dpep1; PMID 34492635)
4. L-Cysteine <-> [Taurine and hypotaurine metabolism] (dashed line)
5. [Glutamate metabolism] <-> L-Glutamate (dashed line)
6. L-Glutamate => g-L-Glutamyl-L-cysteine (also taking part, side not shown in the drawing: L-Cysteine; catalysed by (Gclc, Gclm); PMID 34492635)
7. g-L-Glutamyl-L-cysteine => 5-Oxoproline (catalysed by Ggct; PMID 34492635)
8. g-L-Glutamyl-L-cysteine => L-Cysteine (catalysed by Ggct; PMID 34492635)
9. g-L-Glutamyl-L-cysteine => Bis-g-glutamylcystine (catalysed by 1.8.1.13; PMID 34492635)
10. g-L-Glutamyl-L-cysteine => Glutathione (reduced) (also taking part, side not shown in the drawing: Glycine; catalysed by Gss; PMID 34492635)
11. 5-Oxoproline => L-Glutamate (catalysed by Oplah; PMID 34492635)
12. Bis-g-glutamylcystine => g-L-Glutamyl-L-cysteine (PMID 34492635)
13. Glutathione (reduced) -> L-Glutamate
14. Glutathione (reduced) -> (5-L-Glutamyl)-L-amino acid (catalysed by (Ggt5, Ggt1))
15. Glutathione (reduced) => Cysteinyl-glycine (catalysed by (Ggt5, Ggt1, 3.4.11.4), Chac2; PMID 34492635)
16. Glutathione (reduced) -> R-S-Glutathione (catalysed by (GSTA1, Gstm7, GSTA5, GSTT2, Gstt1, Gstm2); with RX)
17. Glutathione (reduced) -> Glutamylcysteinyl-glycylspermidine (catalysed by 6.3.1.8)
18. Glutathione (reduced) -> 3.5.1.78
19. (5-L-Glutamyl)-L-amino acid => L-Amino acid + 5-Oxoproline (catalysed by 2.3.2.4)
20. R-S-Glutathione -> R-S-Alanylglycine + L-Glutamate (catalysed by (Ggt1, Ggt5))
21. R-S-Alanylglycine -> R-S-Alanine + Glycine (promoted by Anpep)
22. R-S-Alanine + Acetyl-CoA -> R-S-Mercapturonate (catalysed by 2.3.1.80)
23. Glutamylcysteinyl-glycylspermidine is linked to 3.5.1.78
24. [Cysteine metabolism] -> L-Cysteine (dashed line)
25. [Cyanoamino acid metabolism] -> Glycine (dashed line)
26. (Idh1, 1.1.1.43, G6pdx) -> Gsr (also taking part, side not shown in the drawing: NADPH)
27. (Idh1, 1.1.1.43, G6pdx) -> Gsr (also taking part, side not shown in the drawing: NADP+)
28. (1.8.4.4, 1.8.4.1, Gpx1, Gpx2, 1.8.4.3, 1.8.4.7, 1.8.5.1, 1.8.4.2, Gpx3, 1.5.4.1, 1.11.1.12, 1.8.3.3, Gpx4, 2.8.1.3) -> Oxidized glutathione
29. (1.8.4.4, 1.8.4.1, Gpx1, Gpx2, 1.8.4.3, 1.8.4.7, 1.8.5.1, 1.8.4.2, Gpx3, 1.5.4.1, 1.11.1.12, 1.8.3.3, Gpx4, 2.8.1.3) -> Glutathione (reduced)
30. Oxidized glutathione -> Glutathione (reduced) (promoted by Gsr)

Genes and proteins (23): Ggt5, Ggt1, Gpx1, Gsr, Anpep, Ggct, Gsta1, Gstm7, Gpx2, Gss, Gclc, Gsta5, Idh1, Gclm, Gpx3, Gstt2, Oplah, Gstt1, Gpx4, G6pdx, Gstm2, Dpep1, Chac2

Metabolites: g-L-Glutamyl-L-cysteine, L-Cysteine, Cysteinyl-glycine, Glycine, 5-Oxoproline, L-Glutamate, NADPH, (5-L-Glutamyl)-L-amino acid, R-S-Mercapturonate, L-Amino acid, Bis-g-glutamylcystine, R-S-Alanine, Glutamylcysteinyl-glycylspermidine, NADP+, Glutathione (reduced), R-S-Alanylglycine, Acetyl-CoA, R-S-Glutathione, Oxidized glutathione

Linked pathways: Amino acid metabolism; Cysteine metabolism; Taurine and hypotaurine metabolism; Glutamate metabolism; Cyanoamino acid metabolism
Diagram labels: g-Glutamyl Cycle; glutathione recycling; Glutathione utilization
Notes on components:
- g-L-Glutamyl-L-cysteine: aka gamma-GluAA(Cys) according to PMID:34492635
- Ggt1: (5-L-Glutamyl)-L-amino acid
- Ggct: Former label: 2.3.2.4
- Chac2: (5-L-Glutamyl)-L-amino acid
Literature for components:
- Ggt1: PMID 34492635
- Anpep: PMID 34492635
- Ggct: PMID 34492635
- Gclc: PMID 34492635
- Oplah: PMID 34492635
- Gss: PMID 34492635
- Dpep1: PMID 34492635
- Chac2: PMID 34492635
References:
- Ahn E et al. (2021) Glutathione is an aging-related metabolic signature in the mouse kidney. Aging (Albany NY). PMID 34492635